# Retention and splicing complex
Organism: Homo sapiens
Complex Portal accession: CPX-26447
Also called: RES complex
Assembly: Heterotrimer

The retention and splicing complex (RES) is a splicing factor which interacts with precursor mRNA at the onset of the first trans-esterification reaction, playing a critical role in splicing and retention of precursor mRNA.

Properties: BUD13 of the RES complex associates with the RNaseH-like domain of U5 snRNP's PRPF8 (Q6P2Q9) in the mature or late-stage B-act complex. Following dissociation of RNF113A (O15541) and CWC27 (Q6UX04) from the late stage B-act complex, BUD13 dislocates, after which, the entire RES complex along with splicing factors SRRM1 (Q8IYB3) and SF3B6 (Q9Y3B4) are released during the transition from the B-act-I (CPX-26448) to B-act-II (CPX-26450) stage.

Gene Ontology: RES complex (GO:0070274); mRNA splicing, via spliceosome (GO:0000398); spliceosomal complex (GO:0005681)

Components:
1. SNIP1 (Smad nuclear-interacting protein 1, UniProt Q8TAD8), 1 copy
2. BUD13 (BUD13 homolog, UniProt Q9BRD0), 1 copy
3. RBMX2 (RNA-binding motif protein, X-linked 2, UniProt Q9Y388), 1 copy

Evidence: biological system reconstruction evidence based on inference from background scientific knowledge used in manual assertion (ECO:0005547)
References: PMID 39068178, PMID 29360106